(Gal)4 (GlcNAc)5 (LFuc)1 (Man)3
KEGG glycan G03991

Properties
  Mass: 2315.1
  Composition: (Gal)4 (GlcNAc)5 (LFuc)1 (Man)3

Cross-references
  CCSD
  GlyTouCan: G76945TE
  JCGGDB: JCGG-STR010618
